Norvisnagin
KEGG compound C17843

Properties:
Formula: C12H8O4
Exact mass: 216.0423
Mol weight: 216.1895

Cross-references:
PubChem: 96024128
ChEBI: 81362
NIKKAJI: J105.348E
